# glyine---[glycyl-carrier protein] ligase
KEGG ortholog K04780
Symbol: dhbF
EC: 6.2.1.66

Pathways:
  Biosynthesis of siderophore group nonribosomal peptides (map01053)

Functional classification:
  KEGG Orthology (KO) > Brite Hierarchies > Protein families: metabolism > Polyketide biosynthesis proteins
  Enzymes > 6. Ligases > 6.2  Forming carbon-sulfur bonds > 6.2.1  Acid-thiol ligases > 6.2.1.66  glyine---[glycyl-carrier protein] ligase
  Polyketide biosynthesis proteins > Nonribosomal peptide synthetase (NRPS) > Iterative NRPS > Bacillibactin synthetase

Genes in model organisms:
  Bacillus subtilis subsp. subtilis 168: dhbF

Cross-references:
  COG: COG1020

References:
  May JJ et al. The dhb operon of Bacillus subtilis encodes the biosynthetic template for the catecholic siderophore 2,3-dihydroxybenzoate-glycine-threonine trimeric ester bacillibactin. J Biol Chem 276:7209-17 (2001) doi:10.1074/jbc.M009140200
